Regulated entity: Beta-endorphin
Type: protein
Organism: Homo sapiens
Identifier: P01189-PRO_0000024975
Protein name: Pro-opiomelanocortin

Curated causal relations that act on it:
1. CRHR1 (Corticotropin-releasing hormone receptor 1) increases the expression of Beta-endorphin by transcriptional regulation (indirect).
  Evidence (PMID 23504413; Homo sapiens, hypophysis): CRH, as a principal mediator of endocrine stress response, activates the HPA axis (Hypothalamic–pituitary–adrenal axis) by binding to the CRHR1 in the anterior pituitary. This, through a cascade of reactions, increases the expression of proopiomelanocortin (POMC) gene and the subsequent release of POMC-derived peptides, adrenocorticotropic hormone (ACTH) and β-endorphin. ACTH, in turn, stimulates the secretion of glucocorticoids from adrenal cortex (Vale et al. 1981).